Organisms with evidence: Niallia circulans, Streptoalloteichus tenebrarius, Streptomyces fradiae, Streptomyces kanamyceticus
Source: MetaCyc
The source copy stores no step order; order and directions below are inferred from shared metabolites.

Reactions in order:
1. paromamine + oxygen => 6'-dehydroparomamine + hydrogen peroxide (EC 1.1.3.43)
   enzyme: paromamine 6'-oxidase [Bacillus circulans], encoded by btrQ (Q5K129)
   enzyme: paromamine 6'-oxidase [Streptoalloteichus tenebrarius], encoded by tacB (Q70IY0)
   enzyme: paromamine 6'-oxidase [Streptomyces fradiae], encoded by neoG (Q53U15); cofactors: FAD
   enzyme: paromamine 6'-oxidase [Streptomyces kanamyceticus], encoded by kanI (Q2MFV9)
2. 6'-dehydroparomamine + L-glutamate <=> neamine + 2-oxoglutarate (EC 2.6.1.93)
   enzyme: glutamate--6'-dehydroparomanine aminotransferase [Streptomyces kanamyceticus], encoded by kacL (Q6L741); cofactors: pyridoxal 5'-phosphate
   enzyme: glutamate--6'-dehydroparomanine aminotransferase [Streptomyces fradiae], encoded by neoN (Q53U08); cofactors: pyridoxal 5'-phosphate
   enzyme: glutamate--6'-dehydroparomanine aminotransferase [Bacillus circulans], encoded by btrB (Q4H4F5)
3. neamine + 5-phospho-α-D-ribose 1-diphosphate => 5''-phosphoribostamycin + diphosphate (EC 2.4.2.49)
   enzyme: neamine phosphoribosyltransferase [Bacillus circulans], encoded by btrL (Q4H4F7); cofactors: Mg2+
   enzyme: neamine phosphoribosyltransferase, gene not recorded
   enzyme: neamine phosphoribosyltransferase [Streptomyces fradiae], encoded by neoM (Q2MFF9)
4. 5''-phosphoribostamycin + H2O => ribostamycin + phosphate (EC 3.1.3.88)
   enzyme: 5''-phosphoribostamycin phosphatase [Streptomyces fradiae], encoded by neoI (Q53U13)
   enzyme: 5''-phosphoribostamycin phosphatase [Bacillus circulans], encoded by btrP (Q4H4E4)

Genes (11): btrQ, tacB, neoG, kanI, kacL, neoN, btrB, btrL, neoM, neoI, btrP

This is the pathway ribostamycin biosynthesis

Identifier: PWY-7015
Synonyms: vistamycin biosynthesis
Pathway class: Antibiotic Biosynthesis
Part of: superpathway of butirocin biosynthesis; superpathway of neomycin biosynthesis
Expected taxonomic range: Bacteria
